Inhibition of the NLRP3/IL‐1B axis protects against sepsis‐induced cardiomyopathy
Inhibition of the NLRP3/IL‐1β axis protects against sepsis‐induced cardiomyopathy. Katharina Busch, et al. J Cachexia Sarcopenia Muscle. 2021 Dec;12(6):1653-1668. PMC8718055, F6

Proposed mechanism of septic cardiomyopathy. (Left panel) Sepsis, caused by polymicrobial infection leads to an activation of the NLRP3 inflammasome, resulting in increased conversion of inactive pro‐IL‐1ß in active IL‐1ß, which acts on cardiomyocytes via the IL‐1 receptor complex (IL‐1R1/IL‐1RAcP). Binding of IL‐1 to its receptor causes an activation of NF‐κB, which leads to increased protein degradation by the autophagy–lysosomal pathway (ALP), a decrease in myosin heavy chain content (MyHC), a reduced deformability and a decreased cardiomyocyte contraction and relaxation. This in turn causes septic cardiomyopathy with cardiac atrophy, systolic and diastolic cardiac dysfunction and increased expression of pro‐inflammatory cytokines in the heart. (Right panel) In Nlrp3 knockout mice, sepsis can no longer activate the NLRP3 inflammasome, generation of IL‐1ß is much reduced, and activation of NF‐κB as well as NF‐κB signalling is attenuated, which maintains cardiomyocyte size, deformability, contraction and relaxation. As a result, Nlrp3 knockout mice show a normal cardiac function in sepsis without cardiac atrophy and preserved expression of pro‐inflammatory cytokines. Inhibitors of the NLRP3 inflammasome (e.g. haemin, scutellarin, glyburide and MCC950), IL‐1ß (anti‐IL‐1 antibody; anti‐IL‐1 Ab), IL‐1 receptor antagonist (IL‐1 RA) and NF‐κB (IKKβ‐directed NF‐κB inhibitor BMS‐345541) that hold therapeutic potential are indicated.

Automatic matches of the figure's words to Homo sapiens gene names (unchecked): NLRP3, IL1B, IL1R1
